A compound

Properties:
- Formula: C12Cl8O
- Exact mass: 439.7457
- Mol weight: 443.74

Pathways:
- Dioxin degradation (map00621)

Classification:
- Endocrine disrupting compounds > Dioxins and dioxin-like compounds > PCDFs

This compound is 1,2,3,4,6,7,8,9-Octachlorodibenzofuran.
KEGG compound C18113
Also called: Octachlorodibenzofuran; OCDF; PCDF 135

Cross-references:
- CAS: 39001-02-0
- PubChem: 96024330
- ChEBI: 81515
- NIKKAJI: J120.878K
